# AAPT1, aminoalcoholphosphotransferase 1 (Arabidopsis thaliana)

Lipid-related gene in the LIPID MAPS Proteome Database (LMP010037). Gene ID 837917. UniProt F4HQU9, O82567.

Synonyms: AMINOALCOHOLPHOSPHOTRANSFERASE; aminoalcoholphosphotransferase 1; ATAAPT1; F13B4.5; F13B4_5
Summary: Encodes aminoalcoholphosphotransferase AAPT1.
Similarity: Belongs to the CDP-alcohol phosphatidyltransferase class-I family.
GO function: phosphotransferase activity, for other substituted phosphate groups (IEA)
GO process: phospholipid biosynthetic process (IEA)
GO component: membrane (IEA)
Domains: CDP-alcohol phosphatidyltransferase; Choline/ethanolamine phosphotransferase